# CIC
Organism: Homo sapiens

Complexes listed under this subunit:
CIC x4 [PDB; PDB:6jrp]
ARXN1-CIC complex: ATXN1 x3, CIC x3 [CORUM, PDB, hu.MAP2; PMID 23512657; PDB:4j2j, PDB:2m41, PDB:4j2l]